MNXR144297: penicillin amidase

Reaction: H(+) (MNXM1) + phenylacetylglycine (MNXM4775) + H2O (WATER) = glycine (MNXM29) + phenyl acetate (MNXM737266)
Mass and charge balanced.
EC numbers: 3.5.1.11 (penicillin amidase)

The same reaction in each source database:
- SABIO-RK 10048: H2O + Phenylacetylglycine = Glycine + 2-Phenyl acetate
